Pathway figure: ISG15 in antiviral immunity and beyond
Paper: ISG15 in antiviral immunity and beyond. Yi-Chieh Perng, et al. Nat Rev Microbiol. 2018;16(7):423-439. PMC7097117, Fig. 4
Possible Homo sapiens genes, matched automatically to the figure's text: ISG15, USP18, HERC5, TRIM25, HERC6

Caption: Viral immune-evasion strategies have been identified that target the ubiquitin-like protein ISG15 pathway. Certain viruses, for example, human cytomegalovirus (HCMV), and hepatitis C virus (HCV),, suppress the expression of ISG15 at the transcriptional level. Vaccinia virus E3L and HCMV pUL26 (ref.) proteins bind to ISG15 to inhibit ISG15 conjugation by undefined mechanisms. HCMV pUL26 (ref.), influenza A virus (IAV) non-structural protein 1 (NS1) and Kaposi's sarcoma-associated herpesvirus (KSHV) viral interferon regulatory factor 1 (vIRF1) also interact with an E3 ISG15–protein ligase HERC5 to reduce protein conjugation by ISG15. Even when the viral and host proteins are conjugated to ISG15, viruses have also developed strategies to deconjugate or sequester ISGylated viral proteins. Influenza B virus (IBV) NS1 protein counteracts ISG15 antiviral activity by sequestering ISGylated viral proteins, particularly viral nucleoproteins (NPs), to prevent their incorporation into NP oligomers, thus disrupting viral RNA synthesis. Several virus families encode enzymes possessing deISGylase activities, including papain-like protease (PLpro) of coronaviruses and viral ovarian tumour domain (OTU) proteases of nairoviruses and arteriviruses, to remove ISG15 from conjugated proteins. CCHFV, Crimean–Congo haemorrhagic fever virus; DUGV, Dugbe virus; EAV, equine arteritis virus; HERC5, E3 ISG15–protein ligase HERC5; HERC6, E3 ISG15–protein ligase HERC6; IE1, immediate-early protein 1; ISRE, interferon-stimulated response elements; MERS, Middle East respiratory syndrome; NS3, non-structural protein 3; PRRSV, porcine respiratory and reproductive syndrome virus; RNAP II, RNA polymerase II; SARS, severe acute respiratory syndrome; TRIM25, E3 ubiquitin/ISG15 ligase; UBCH8, ubiquitin/ISG15-conjugating enzyme E2 L6; UBCM8, ubiquitin/ISG15-conjugating enzyme E2 L6; UBE1L, ubiquitin-activating enzyme E1 homologue; USP18, Ubl carboxy-terminal hydrolase 18.
